Kinetic measurements of one enzymatic reaction
Pleurotus eryngii: aryl-alcohol oxidase (EC 1.1.3.7).
  - forward direction; rate law Michaelis-Menten; recombinant; pH 6, 24 °C; concentration(Isovanillyl alcohol) 0 to 0.008 M, Km(Isovanillyl alcohol) 0.000831 ± 5.8e-05 M, kcat 127 ± 3 s^-1, kcat/Km(Isovanillyl alcohol) 1.52e+05 ± 5000 M^-1 s^-1
Also curated for: Pleurotus eryngii EC 1.1.3.7 aryl-alcohol oxidase (PMID 15813702).

Reaction: O2 + Isovanillyl alcohol <-> H2O2 + Isovanillaldehyde (SABIO-RK)
MetaNetX Reaction: MNXR129598